MNXR200456: reaction in the MetaNetX namespace

Reaction: D-galactose + beta-D-Gal-(1->3)-beta-D-GlcNAc-(1->3)-[beta-D-GlcNAc-(1->6)-]beta-D-Gal-(1->4)-D-Glc = beta-D-Gal-(1->3)-beta-D-GlcNAc-(1->3)-[beta-D-Gal-(1->4)-beta-D-GlcNAc-(1->6)]-beta-D-Gal-(1->4)-D-Glc + H2O
Mass and charge balanced.
Compounds:
- D-galactose (MNXM1108176; chebi:4139), C6H12O6, charge 0, SMILES OC[C@H]1OC(O)[C@H](O)[C@@H](O)[C@H]1O
- beta-D-Gal-(1->3)-beta-D-GlcNAc-(1->3)-[beta-D-GlcNAc-(1->6)-]beta-D-Gal-(1->4)-D-Glc (MNXM1560086; metacycM:CPD-26510), C34H58N2O26, charge 0, SMILES CC(=O)N[C@H]1[C@H](OC[C@H]2O[C@@H](O[C@H]3[C@H](O)[C@@H](O)C(O)O[C@@H]3CO)[C@H](O)[C@@H](O[C@@H]3O[C@H](CO)[C@@H](O)[C@H](O[C@@H]4O[C@H](CO)[C@H](O)[C@H](O)[C@H]4O)[C@H]3NC(C)=O)[C@H]2O)O[C@H](CO)[C@@H](O)[C@@H]1O
- beta-D-Gal-(1->3)-beta-D-GlcNAc-(1->3)-[beta-D-Gal-(1->4)-beta-D-GlcNAc-(1->6)]-beta-D-Gal-(1->4)-D-Glc (MNXM1371730; chebi:60171), C40H68N2O31, charge 0, SMILES CC(=O)N[C@H]1[C@H](OC[C@H]2O[C@@H](O[C@H]3[C@H](O)[C@@H](O)C(O)O[C@@H]3CO)[C@H](O)[C@@H](O[C@@H]3O[C@H](CO)[C@@H](O)[C@H](O[C@@H]4O[C@H](CO)[C@H](O)[C@H](O)[C@H]4O)[C@H]3NC(C)=O)[C@H]2O)O[C@H](CO)[C@@H](O[C@@H]2O[C@H](CO)[C@H](O)[C@H](O)[C@H]2O)[C@@H]1O
- H2O (WATER; mnx:WATER), H2O, charge 0, SMILES [H]O[H]
EC numbers: 3.2.1

The same reaction in each source database:
- MetaCyc RXN-23992: lacto-N-hexaose + H2O => D-galactopyranose + beta-D-Gal-(1->3)-beta-D-GlcNAc-(1->3)-[beta-D-GlcNAc-(1->6)-]beta-D-Gal-(1->4)-D-Glc
